MNXR130977: 3alpha-hydroxysteroid dehydrogenase (Re-specific)

Reaction: 3alpha-Hydroxyhexobarbital (MNXM166268) + NADP(+) (MNXM5) = 3-oxohexobarbital (MNXM36760) + NADPH (MNXM738702)
Not balanced or not checked.
Compounds:
- 3alpha-Hydroxyhexobarbital (MNXM166268; sabiorkM:27264)
- NADP(+) (MNXM5; chebi:58349), C21H25N7O17P3, charge -3, SMILES NC(=O)C1=CC=C[N+]([C@@H]2O[C@H](COP(=O)([O-])OP(=O)([O-])OC[C@H]3O[C@@H](N4C=NC5=C4N=CN=C5N)[C@H](OP(=O)([O-])[O-])[C@@H]3O)[C@@H](O)[C@H]2O)=C1
- 3-oxohexobarbital (MNXM36760; chebi:1643), C12H15N2O4, charge 1, SMILES CN1C(=O)[N+](=O)C(=O)C(C)(C2=CCCCC2)C1=O
- NADPH (MNXM738702; chebi:57783), C21H26N7O17P3, charge -4, SMILES NC(=O)C1=CN([C@@H]2O[C@H](COP(=O)([O-])OP(=O)([O-])OC[C@H]3O[C@@H](N4C=NC5=C4N=CN=C5N)[C@H](OP(=O)([O-])[O-])[C@@H]3O)[C@@H](O)[C@H]2O)C=CC1
EC numbers: 1.1.1.213 (3alpha-hydroxysteroid dehydrogenase (Re-specific)); 1.1.1.62 (17beta-estradiol 17-dehydrogenase)

The same reaction in each source database:
- SABIO-RK 11984: NADP+ + 3alpha-Hydroxyhexobarbital = H+ + NADPH + 3-Oxohexobarbital
